# Slc18a2
Organism: Mus musculus
Protein name: Synaptic vesicular amine transporter

Ligands in cell-cell communication lists:
1. Rims1 (Regulating synaptic membrane exocytosis protein 1): listed by Cain 2020, LIANA mouse consensus, Skelly 2018
2. F6VBV0: listed by OmniPath ligrecextra; PMID 32196115